Reaction: a GlcNAc-1,6-anhydro-MurNAc-tetrapeptide + N-acetyl-beta-D-glucosaminyl group = CPD0-1174
Not balanced or not checked.

The same reaction in each source database:
- ModelSEED: CPD0-1174 = CPD0-1175 + CPD0-1176

Names: RXN0-5190.c; RXN0-5190.e; RXN0-5190.p
EC numbers: 3.2.1.-
Source identifiers: ModelSEED rxn26132, ModelSEED rxn26133, ModelSEED rxn26134
MetaNetX MNXR177684
